Neuron defect induced early behavioral change
Adverse outcome pathway 471, AOP-Wiki

Events in order:
1. Molecular initiating event: Increase, CNS Neural cell death [cellular level]
2. Key event: Loss of drebrin [cellular level]
3. Key event: Increase, Oxidative Stress [molecular level]
4. Key event: Acetylcholine accumulation in synapses [cellular level]
5. Key event: Neuronal dysfunction [cellular level]
6. Key event: Disruption, neurotransmitter release [molecular level]
7. Key event: Activated, presynaptic neuron 1 [molecular level]
8. Key event: Increased, Inhibitory postsynaptic potential [cellular level]
9. Key event: Activation, Glutamate-gated chloride channels [molecular level]
10. Key event: Decreased, Ionotropic GABA receptor chloride channel conductance [cellular level]
11. Key event: Induction, Somatic muscle paralysis [tissue level]
12. Key event: Increased, Neuronal synaptic inhibition [cellular level]
13. Key event: Acetylcholinesterase (AchE) Inhibition [cellular level]
14. Key event: Sensory axonal peripheral neuropathy [individual level]
15. Key event: N/A, Neurodegeneration [tissue level]
16. Key event: Decreased, Neuronal network function in adult brain [organ level]
17. Key event: Degeneration of dopaminergic neurons of the nigrostriatal pathway [organ level]
18. Key event: Synaptic dysfunction [organ level]
19. Key event: Neurological disorder [individual level]
20. Key event: Decrease, elavl3 [molecular level]
21. Key event: Decrease, sox10 [molecular level]
22. Key event: Decrease, mbp [molecular level]
23. Key event: Neuroinflammation [tissue level]
24. Key event: Impaired axonial transport [cellular level]
25. Key event: Overactivation, NMDARs [cellular level]
26. Adverse outcome: Inhibition, Feeding [individual level]
27. Adverse outcome: Parkinsonian motor deficits [individual level]
28. Adverse outcome: Increased, epilepsy [individual level]
29. Adverse outcome: Increase, Mortality [individual level]
30. Adverse outcome: impaired, Learning and memory [individual level]
31. Adverse outcome: Encephalitis [organ level]
32. Adverse outcome: Increase, seizure [individual level]

Causal links:
- Increase, Oxidative Stress leads to N/A, Neurodegeneration (adjacent, evidence moderate, quantitative understanding moderate)
- Increase, Oxidative Stress leads to Decreased, Neuronal network function in adult brain (adjacent, evidence moderate, quantitative understanding moderate)
- Acetylcholine accumulation in synapses leads to Acetylcholinesterase (AchE) Inhibition (adjacent, evidence moderate, quantitative understanding moderate)
- Neuronal dysfunction leads to Neurological disorder (adjacent, evidence moderate, quantitative understanding moderate)
- Loss of drebrin leads to Synaptic dysfunction (adjacent, evidence moderate, quantitative understanding moderate)
- Disruption, neurotransmitter release leads to impaired, Learning and memory (adjacent, evidence moderate, quantitative understanding moderate)
- Activated, presynaptic neuron 1 leads to Activation, Glutamate-gated chloride channels (adjacent, evidence moderate, quantitative understanding moderate)
- Activated, presynaptic neuron 1 leads to Decreased, Ionotropic GABA receptor chloride channel conductance (adjacent, evidence moderate, quantitative understanding moderate)
- Increased, Inhibitory postsynaptic potential leads to Induction, Somatic muscle paralysis (adjacent, evidence moderate, quantitative understanding moderate)
- Activation, Glutamate-gated chloride channels leads to Overactivation, NMDARs (adjacent, evidence moderate, quantitative understanding moderate)
- Activation, Glutamate-gated chloride channels leads to Increase, CNS Neural cell death (adjacent, evidence moderate, quantitative understanding moderate)
- Induction, Somatic muscle paralysis leads to Increased, Neuronal synaptic inhibition (adjacent, evidence moderate, quantitative understanding moderate)
- Increased, Neuronal synaptic inhibition leads to Inhibition, Feeding (adjacent, evidence moderate, quantitative understanding moderate)
- Inhibition, Feeding leads to Increase, Mortality (adjacent, evidence moderate, quantitative understanding moderate)
- Acetylcholinesterase (AchE) Inhibition leads to Increase, CNS Neural cell death (adjacent, evidence moderate, quantitative understanding moderate)
- Acetylcholinesterase (AchE) Inhibition leads to Synaptic dysfunction (adjacent, evidence moderate, quantitative understanding moderate)
- Sensory axonal peripheral neuropathy leads to Decreased, Neuronal network function in adult brain (adjacent, evidence moderate, quantitative understanding moderate)
- Increased, epilepsy leads to Increase, Mortality (adjacent, evidence moderate, quantitative understanding moderate)
- Parkinsonian motor deficits leads to Increase, Mortality (adjacent, evidence moderate, quantitative understanding moderate)
- Increase, CNS Neural cell death leads to Decrease, elavl3 (adjacent, evidence moderate, quantitative understanding moderate)
- Increase, CNS Neural cell death leads to Decrease, sox10 (adjacent, evidence moderate, quantitative understanding moderate)
- Increase, CNS Neural cell death leads to Decrease, mbp (adjacent, evidence moderate, quantitative understanding moderate)
- Synaptic dysfunction leads to Impaired axonial transport (adjacent, evidence moderate, quantitative understanding moderate)
- N/A, Neurodegeneration leads to Overactivation, NMDARs (adjacent, evidence moderate, quantitative understanding moderate)
- Decreased, Neuronal network function in adult brain leads to Neurological disorder (adjacent, evidence moderate, quantitative understanding moderate)
- Decreased, Neuronal network function in adult brain leads to Neuroinflammation (adjacent, evidence moderate, quantitative understanding moderate)
- N/A, Neurodegeneration leads to impaired, Learning and memory (adjacent, evidence moderate, quantitative understanding moderate)
- Decreased, Neuronal network function in adult brain leads to impaired, Learning and memory (adjacent, evidence moderate, quantitative understanding moderate)
- Degeneration of dopaminergic neurons of the nigrostriatal pathway leads to impaired, Learning and memory (adjacent, evidence moderate, quantitative understanding moderate)
- N/A, Neurodegeneration leads to Encephalitis (adjacent, evidence moderate, quantitative understanding moderate)
- Synaptic dysfunction leads to impaired, Learning and memory (adjacent, evidence moderate, quantitative understanding moderate)
- N/A, Neurodegeneration leads to Increase, seizure (adjacent, evidence moderate, quantitative understanding moderate)
- Decrease, elavl3 leads to N/A, Neurodegeneration (adjacent, evidence moderate, quantitative understanding moderate)
- Decrease, sox10 leads to N/A, Neurodegeneration (adjacent, evidence moderate, quantitative understanding moderate)
- Decrease, mbp leads to N/A, Neurodegeneration (adjacent, evidence moderate, quantitative understanding moderate)
- Neuroinflammation leads to N/A, Neurodegeneration (adjacent, evidence moderate, quantitative understanding moderate)
- Impaired axonial transport leads to Sensory axonal peripheral neuropathy (adjacent, evidence moderate, quantitative understanding moderate)
- Overactivation, NMDARs leads to Acetylcholinesterase (AchE) Inhibition (adjacent, evidence moderate, quantitative understanding moderate)
- Overactivation, NMDARs leads to Decreased, Neuronal network function in adult brain (adjacent, evidence moderate, quantitative understanding moderate)
- Overactivation, NMDARs leads to Neuroinflammation (adjacent, evidence moderate, quantitative understanding moderate)
- Neuroinflammation leads to Degeneration of dopaminergic neurons of the nigrostriatal pathway (adjacent, evidence moderate, quantitative understanding moderate)
- impaired, Learning and memory leads to Parkinsonian motor deficits (adjacent, evidence moderate, quantitative understanding moderate)
- Increase, seizure leads to Increased, epilepsy (adjacent, evidence moderate, quantitative understanding moderate)

Regulatory relevance (Parkinsonian motor deficits):
Neurotoxic effects shall be carefully addressed and reported in routine required regulatory toxicological studies (acute toxicity studies,short-term toxicity studies, long term toxicity and carcinogenicity studies and reproductive toxicity studies). Regarding neurotoxicity in rodents, inclusion of neurotoxicity investigations in routine toxicology studies shall also be considered. For pesticide active substances the circumstances in which neurotoxicity studies should be performed are listed in Regulation (EU) No 283/2013:
Specific neurotoxicity studies in rodents shall be performed in case of one those following conditions:
- there is indication of neurotoxicity in routine toxicity studies carried out with the active substance;
- the active substance is a structurally related to known neurotoxic compound;
- the active substance has a neurotoxic mode of pesticidal action.
As a result, specific neurotoxicity studies are not routinely required for all pesticide active substances. Specific neurotoxicity testing becomes obligatory only if neurotoxicity has been observed during histopathological evaluation or in case of structural analogy with a known neurotoxic compound. Motor activity should be measured once in short-term repeated dose toxicity studies (OECD 407, 408 and 422) and several times in specific neurotoxicity studies (OECD 424, OECD 426 and cohort 2 of OECD 443). However, this is not a requirement in chronic toxicity studies unless neurotoxic effects have been reported in the shorter studies. The same test (measures horizontal and/or vertical movements in a test chamber) is implemented in both routine studies and neurotoxicity studies. Coordination and balance are evaluated by rotation or rotarod or pole tests, and gait abnormalities by forepaw stride length test. Those tests are not required by any repeated dose toxicity OECD guidelines and they can be optionally incorporated in the design of neurotoxicity studies OECD 424 and OECD 426.
Although motor deficits is the AO in this AOP, degeneration of DA neurons, is also considered an adverse effect in the regulatory framework, even in the absence of clear clinical symptoms or motor deficits. Morphological assessment of brain structures is a standard requirement in the regulatory toxicological studies supporting the risk assessment of chemical substances and it is a regulatory expectation that the anatomical structures belonging to the nigrostriatal pathway would be included and evaluated as part of the standard evaluation of the brain. Treatment related neuronal degeneration, when occurring as a consequence of the treatment, is generally dose-dependent in incidence and severity. However, if not accompanied by clinical signs or behavioral changes indicative of central nervous system pathology, minimal loss of DA neurons would likely remain undetected in the standard histological evaluation, due to the presence of non DA neurons or as a consequence of the subjectivity of non-quantifiable analysis, unless specific markers are used. As multiple forms of perturbation can affect the neurons, some changes are potentially still reversible (e.g. loss of TH or DA) and irreversibility should be confirmed as part of the assessment. It is then important to apply a sensitive and appropriate method (Switzer 2000) and evaluation of the phenotypic markers in the striatum and in the SNpc should be always performed as a minimum standard (Minnema et al., 2014) when investigating perturbation of the nigrostriatal pathway. It should additionally consider that rat is likely to be a poor model to capture this kind of hazard, as demonstrated by the poor sensitivity of rat to MPTP or related compounds and this should be taken into account for the design and interpretation of the studies.
Dissimilarities of chemical induced animal models to human disease are also important and should be carefully weighted when considering the duration and schedule of the study/treatment. Differently from the human disease, with the MPTP animal model, the damage occurs rapidly, is hardly progressive, is little age-dependent and formation of Lewy bodies is sometime not occurring (Efremova et al., 2015). Therefore, for different animals models, the standard 90 days toxicity study could not match with the chronic and progressive characteristics of the human disease and compensatory changes influencing DA metabolism and turnover and protein catabolism can occur during the treatment period with an impact on the time of onset of the lesion (Ossowska et al., 2005).

Regulatory relevance (Increase, Mortality):
The Adverse Outcome is highly significant from a regulatory point of view. It is employed as regulatory endpoint in most studies assessing the toxicity of stressors.

Known modulating factors:
Modulating Factor (MF) | Influence or Outcome | KER(s) involved
| |